Automatic matches of the figure's words to Homo sapiens gene names (unchecked): NPS, NOC2L, NLRP3, ADHFE1, LMNA, CALCR, CALR, SLC6A8, ATP8A2, HMGB1, LDHA, LDHB, LDHC, IL1A, IL1B, GPX4, GSDMD, HSPA1A, HSPA4, HSP90AA1, HSP90B1, TRAP1, HSP90AB1

Caption: Schematic diagram of photothermal therapy modulating non-apoptotic regulated cell death-related pathway to amplify systemic antitumor immunity
Paper: Photothermal-triggered non-apoptotic regulated cell death-related pathway regulation boosts systemic antitumor immunity. Yanting Liang, et al. Mater Today Bio. 2025 Dec;35(NA). PMC12639629, S1
Pathway figure: Photothermal-triggered non-apoptotic regulated cell death-related pathway regulation boosts systemic antitumor immunity
